DosR regulon
Mycobacterium bovis AF2122/97, RegPrecise 3

Biological process: Dormancy
Effector: Oxygen; Carbon monoxide; Nitric oxide
Regulator family: LuxR
Regulator locus tag: Mb3157c
Regulog: DosR - Actinomycetales
Regulator type: Transcription factor
Regulation mode: activator
Size: 44 genes in 25 operons
Method: comparative genomics reconstruction; positions are relative to the first gene's start codon

Regulated operons:
- Rv2623 usp. Site: TGAGGACCTAAGCCCGTT at -130 (score 3.5). Genes: Rv2623 usp (Mb2656): universal stress protein.
- ctpF. Sites: CTGGACCGTAGGTCCCTG at -111 (score 4.2); GGATGACTTACGGCCCTG at -89 (score 4). Genes: ctpF (Mb2020): cation-transporting ATPase.
- Rv1996. Site: TAGGGACCATCGCCTCCT at -75 (score 3.8). Genes: Rv1996 (Mb2019): universal stress protein.
- Mb0082-Mb0083. Site: ATGGGACTTTCGGCCCTG at -88 (score 4.6). Genes: Mb0082: hypothetical protein; Mb0083: hypothetical protein.
- Mb2662-Mb2663-Mb2664. Site: GGATGACTTTGGTCCCTA at -300 (score 4.2). Genes: Mb2662: hypothetical protein, eRF1_3 family; Mb2663: hypothetical protein, archease protein family; Mb2664: hypothetical protein.
- Erg3_1. Sites: TAGGGCATAAAGTCTCTA at -155 (score 4.3); TAGGGAACAACGGCCTTC at -122 (score 4.2). Genes: Erg3_1 (Mb1844): membrane-bound C-5 sterol desaturase Erg3_1.
- Mb0586c. Site: CAGGGACCTAATTCCATA at -51 (score 4.2). Genes: Mb0586c: hypothetical protein, , probably phosphoribosyltransferase.
- Mb1843c. Sites: GAAGGCCGTTGTTCCCTA at -304 (score 4.2); TAGAGACTTTATGCCCTA at -271 (score 4.3). Genes: Mb1843c: hypothetical protein.
- Mb2661. Sites: TAGGGACTTACGTCCCGC at -275 (score 4.7); AAGTGACGAAAGACCCCA at -36 (score 4.2). Genes: Mb2661: hypothetical protein.
- narK2-narX. Sites: TAGGGCCTGAAGTCCCGG at -171 (score 4.6); TGGGGACTTCCGGCCCTA at -109 (score 4.6). Genes: narK2 (Mb1766c): nitrate/nitrite transporter protein; narX (Mb1765c): Probable nitrate reductase NarX.
- Mb1767. Sites: TAGGGCCGGAAGTCCCCA at -195 (score 4.6); CCGGGACTTCAGGCCCTA at -133 (score 4.6). Genes: Mb1767: hypothetical protein.
- Mb0081c. Site: CAGGGCCGAAAGTCCCAT at -332 (score 4.6). Genes: Mb0081c: hypothetical protein, nucleotidyl transferase of unknown function (DUF1814).
- Mb0589c-Mb0588c. Site: TGAGGACCTTCGGCCCCA at -111 (score 4.5). Genes: Mb0589c: polyglutamate synthase; Mb0588c: nicotinic acid phosphoribosyltransferase.
- otsB1. Site: ATGAGGCTTTAGTCCCCA at -66 (score 3.5). Genes: otsB1 (Mb2029): trehalose-6-phosphate phosphatase.
- Rv2005c-Rv2004c-Rv2003c. Site: TGGGGACTAAAGCCTCAT at -70 (score 3.5). Genes: Rv2005c (Mb2028c): universal stress protein; Rv2004c (Mb2027c): hypothetical protein; Rv2003c (Mb2026c): hypothetical protein.
- Rv3134c-dosR-dosS. Sites: TAAGGACTAACGGCCCTC at -112 (score 4.6); TGGGGACCAACGCCCCTG at -91 (score 4.3). Genes: Rv3134c (Mb3158c): universal stress protein; dosR (Mb3157c): two component transcriptional regulator, DosR; dosS (Mb3156c): two-component sensor histidine kinase, DosS.
- acg. Sites: TAGGGACAGAAGTCCCCG at -133 (score 4.6); TGGGGACCATTGACCCTG at -76 (score 4.6). Genes: acg (Mb2058): nitroreductase.
- Rv1733c-Rv1732c. Sites: AAGGGGCGAAAGTCCCTT at -145 (score 4.2); TCGTGACCGACGTCCCCA at -63 (score 4.1); CAAGGCCGAACGACCCTA at -41 (score 4.6). Genes: Rv1733c (Mb1762c): probable conserved transmembrane protein; Rv1732c (Mb1761c): hypothetical protein.
- Rv1734c. Site: TGGGGACCGAAGTCCCCG at -48 (score 4.6). Genes: Rv1734c (Mb1763c): pyruvate dehydrogenase (E2 component).
- hspX-Mb2055c-Mb2055c-pfkB-usp-dosT-usp-Rv2025c. Sites: CAGGGTCAATGGTCCCCA at -138 (score 4.6); CGGGGACTTCTGTCCCTA at -81 (score 4.6). Genes: hspX (Mb2057c): heat shock protein HspX_1; Mb2055c (Mb2056c): Erythromycin esterase; Mb2055c: Erythromycin esterase; pfkB (Mb2054c): probable phosphofructokinase; usp (Mb2053c): universal stress protein; dosT (Mb2052c): two-component system sensor kinase, DosT; usp (Mb2051c): universal stress protein; Rv2025c (Mb2050c): hypotetical protein.
- Rv2626c-Rv2625c-usp. Sites: CGGGGCCGATCGGCATCA at -255 (score 3.8); ACGGGTCCATCGACCCGC at -112 (score 3.8); ACGGGTCAAACGACCCTA at -89 (score 4.2). Genes: Rv2626c (Mb2659c): putative signal-transduction protein with CBS domains; Rv2625c (Mb2658c): conserved transmembrane alanine and leucine rich protein; usp (Mb2657c): universal stress protein.
- DGAT. Site: GGAGGACCTTTGGCCCTG at -93 (score 4.3). Genes: DGAT (Mb3154c): wax-dgat acyltransferase.
- fdxA. Site: TAAGGCCTTTGGTCCTTT at -76 (score 4.6). Genes: fdxA (Mb2030c): 4Fe-4S ferredoxin, iron-sulfur binding protein.
- Rv3131. Site: CAGGGCCAAAGGTCCTCC at -109 (score 4.3). Genes: Rv3131 (Mb3155): nitroreductase.
- Mb2660c. Sites: TGGGGTCTTTCGTCACTT at -291 (score 4.2); TAGGGCACTTGGGCCACC at -121 (score 3.7); GCGGGACGTAAGTCCCTA at -52 (score 4.7). Genes: Mb2660c: hypothetical protein.
